Reaction: diphosphate + Acyl-protein thiolester + AMP = Acid + ATP + Protein
Not balanced or not checked.
Compounds:
- diphosphate (MNXM11; chebi:33019), HO7P2, charge -3, SMILES [H]OP(=O)([O-])OP(=O)([O-])[O-]
- Acyl-protein thiolester (MNXM15704; seedM:cpd12299)
- AMP (MNXM728294; chebi:456215), C10H12N5O7P, charge -2, SMILES NC1=NC=NC2=C1N=CN2[C@@H]1O[C@H](COP(=O)([O-])[O-])[C@@H](O)[C@H]1O
- Acid (MNXM162495; keggC:C00174)
- ATP (MNXM3; chebi:30616), C10H12N5O13P3, charge -4, SMILES NC1=NC=NC2=C1N=CN2[C@@H]1O[C@H](COP(=O)([O-])OP(=O)([O-])OP(=O)([O-])[O-])[C@@H](O)[C@H]1O
- Protein (MNXM733324; seedM:cpd11463)

The same reaction in each source database:
- ModelSEED: ATP + Protein + Acid = PPi + AMP + Acyl-protein thiolester

Names: Acid:protein ligase (AMP-forming); long-chain-fatty-acid--protein ligase
EC numbers: 6.2.1.19 (long-chain-fatty-acid--protein ligase)
Source identifiers: ModelSEED rxn05997
MetaNetX MNXR135107
